DOCK9: pathway-derived functional interactions
Reactome functional interaction network. Organism: Homo sapiens.

DOCK9 acts on [activation, same complex, shared input] CDC42.
DOCK9 is functionally linked, without direction, to [same complex, shared input] RAC1.